Pathway: IMP biosynthesis via de novo pathway
Organism: Escherichia coli (strain K12 / DH10B)

Class: Purine metabolism

Sub-pathway: 5-amino-1-(5-phospho-D-ribosyl)imidazole-4-carboxamide from 5-amino-1-(5-phospho-D-ribosyl)imidazole-4-carboxylate
Step 1 of 2: Phosphoribosylaminoimidazole-succinocarboxamide synthase, gene purC (ECDH10B_2642), UniProt B1XAE8, EC 6.3.2.6
  5-amino-1-(5-phospho-D-ribosyl)imidazole-4-carboxylate + L-aspartate + ATP = (2S)-2-[5-amino-1-(5-phospho-beta-D-ribosyl)imidazole-4-carboxamido]succinate + ADP + phosphate + 2 H(+) [RHEA:22628]
  Evidence for the pathway: by sequence model

Sub-pathway: 5-formamido-1-(5-phospho-D-ribosyl)imidazole-4-carboxamide from 5-amino-1-(5-phospho-D-ribosyl)imidazole-4-carboxamide (10-formyl THF route)
Step 1 of 1: Bifunctional purine biosynthesis protein PurH, gene purH (ECDH10B_4195), UniProt B1XC09, EC 2.1.2.3, 3.5.4.10
  (6R)-10-formyltetrahydrofolate + 5-amino-1-(5-phospho-beta-D-ribosyl)imidazole-4-carboxamide = 5-formamido-1-(5-phospho-D-ribosyl)imidazole-4-carboxamide + (6S)-5,6,7,8-tetrahydrofolate [RHEA:22192]
  IMP + H2O = 5-formamido-1-(5-phospho-D-ribosyl)imidazole-4-carboxamide [RHEA:18445]
  Evidence for the pathway: by sequence model

Sub-pathway: IMP from 5-formamido-1-(5-phospho-D-ribosyl)imidazole-4-carboxamide
Step 1 of 1: Bifunctional purine biosynthesis protein PurH, gene purH (ECDH10B_4195), UniProt B1XC09, EC 2.1.2.3, 3.5.4.10
  (6R)-10-formyltetrahydrofolate + 5-amino-1-(5-phospho-beta-D-ribosyl)imidazole-4-carboxamide = 5-formamido-1-(5-phospho-D-ribosyl)imidazole-4-carboxamide + (6S)-5,6,7,8-tetrahydrofolate [RHEA:22192]
  IMP + H2O = 5-formamido-1-(5-phospho-D-ribosyl)imidazole-4-carboxamide [RHEA:18445]
  Evidence for the pathway: by sequence model

Sub-pathway: N(2)-formyl-N(1)-(5-phospho-D-ribosyl)glycinamide from N(1)-(5-phospho-D-ribosyl)glycinamide (formate route)
Step 1 of 1: Formate-dependent phosphoribosylglycinamide formyltransferase, gene purT (ECDH10B_1990), UniProt B1XHB7, EC 6.3.1.21
  N(1)-(5-phospho-beta-D-ribosyl)glycinamide + formate + ATP => N(2)-formyl-N(1)-(5-phospho-beta-D-ribosyl)glycinamide + ADP + phosphate + H(+) [RHEA:24829]
  Evidence for the pathway: by sequence model

Sub-pathway: 5-amino-1-(5-phospho-D-ribosyl)imidazole from N(2)-formyl-N(1)-(5-phospho-D-ribosyl)glycinamide
Step 2 of 2: Phosphoribosylformylglycinamidine cyclo-ligase, gene purM (ECDH10B_2665), UniProt B1XAX4, EC 6.3.3.1
  2-formamido-N(1)-(5-O-phospho-beta-D-ribosyl)acetamidine + ATP = 5-amino-1-(5-phospho-beta-D-ribosyl)imidazole + ADP + phosphate + H(+) [RHEA:23032]
  Location: Cytoplasm
  Evidence for the pathway: by sequence model
